Relations of Homo sapiens ABCB1 in Comparative Toxicogenomics Database, through Pathway Commons (part 2 of 2)
Gene-to-gene relations here were derived automatically, often by joining two papers through a shared chemical. They need not mean that one gene acts on the other.

ABCB1 changes the state of TAGLN3 [PMID 25728017, 28903495]; TARDBP [PMID 21311904, 23891805]; TBC1D7 [PMID 25728017, 28903495]; TCF12 [PMID 25728017, 28903495]; TCF4 [PMID 15112361, 15670774]; TCP1 [PMID 25728017, 28903495]; TERF1 [PMID 25728017, 28903495]; TERT [PMID 18093727]; TF [PMID 10798623, 15703452, 15861398, 21792595, 23896426, 25728017 and 1 more]; TGFB1 [PMID 7780149, 8157359, 15112361, 19268487, 20372086]; TGM2 [PMID 15112361, 23117658]; THBS1 [PMID 15861398, 16962673]; THRA [PMID 15861398, 25752796]; THRB [PMID 15861398, 25752796]; TIA1 [PMID 25728017, 28903495]; TM7SF3 [PMID 25728017, 28903495]; TM9SF3 [PMID 25728017, 28903495]; TMEM14A [PMID 25728017, 28903495]; TMEM263 [PMID 25728017, 28903495]; TMEM9B [PMID 25728017, 28903495]; TMOD2 [PMID 25728017, 28903495]; TNF [PMID 15112361, 16321374, 17588137, 18958421, 19135038, 20600710 and 7 more]; TNFRSF10B [PMID 15861398, 19714248]; TNK2 [PMID 25728017, 28903495]; TOP2A [PMID 15861398, 22293659].
ABCB1 changes the state of TP53 [PMID 9815696, 10617675, 12112851, 12526924, 15112361, 15141020 and 15 more]; TP73 [PMID 15861398, 25124555]; TPD52L2 [PMID 25728017, 28903495]; TRADD [PMID 15112361, 16077199]; TRAK2 [PMID 25728017, 28903495]; TRAPPC12 [PMID 25728017, 28903495]; TRIM16 [PMID 25728017, 28903495]; TSC2 [PMID 25728017, 28903495]; TSG101 [PMID 25728017, 28903495]; TSPAN5 [PMID 25728017, 28903495]; TTL [PMID 25728017, 28903495]; TXN [PMID 18321861, 32946573]; U2AF1 [PMID 25728017, 28903495]; UBA1 [PMID 15112361, 21798748]; UBE2B [PMID 25728017, 28903495]; UBE2J2 [PMID 25728017, 28903495]; UBE2K [PMID 25728017, 28903495]; UBE2Q2 [PMID 25728017, 28903495]; UBE2R2 [PMID 25728017, 28903495]; UBE2V1 [PMID 25728017, 28903495]; UBFD1 [PMID 25728017, 28903495]; UPF3A [PMID 25728017, 28903495]; UQCRB [PMID 25728017, 28903495]; USP10 [PMID 25728017, 28903495]; USP12 [PMID 25728017, 28903495].
ABCB1 changes the state of USP32 [PMID 25728017, 28903495]; VAV2 [PMID 25728017, 28903495]; VCAN [PMID 25728017, 28903495]; VEGFA [PMID 15112361, 17973296, 19729006, 20153296, 23094058, 25728017 and 1 more]; VHL [PMID 15112361, 17973296]; WIPI2 [PMID 25728017, 28903495]; WNK1 [PMID 25728017, 28903495]; WRAP73 [PMID 25728017, 28903495]; XBP1 [PMID 15112361, 19017364, 19428936, 22115781]; YBX1 [PMID 25728017, 28903495]; ZC3H7A [PMID 25728017, 28903495]; ZCCHC17 [PMID 25728017, 28903495]; ZFAND1 [PMID 25728017, 28903495]; ZFAND3 [PMID 25728017, 28903495]; ZFAND5 [PMID 25728017, 28903495]; ZFAND6 [PMID 25728017, 28903495]; ZFYVE27 [PMID 25728017, 28903495]; ZIM2 [PMID 25728017, 28903495]; ZMIZ1 [PMID 25728017, 28903495].
ABCB1 controls consumption of ATP [PMID 2900677, 18829547, 18955043, 22233293, 32212926]; GTP [PMID 2900677]; diquat [PMID 20372086]; insecticide [PMID 20558393]; morphine [PMID 23748253]; paclitaxel [PMID 15901749]; paraquat [PMID 20372086]; phenytoin [PMID 16220110]; sirolimus [PMID 15707415, 15760093].
ABCB1 controls expression of BCL2 [PMID 22269388]; VEGFA [PMID 20438634].
ABCB1 controls production of Mercury [PMID 32946573]; alpha-D-galactosyl-(1->4)-beta-D-galactosyl-(1->4)-beta-D-glucosylceramide [PMID 14662772]; beta-D-galactosyl-(1->4)-beta-D-glucosyl-(1<->1)-N-acylsphingosine [PMID 14662772]; ceramide [PMID 21436125]; digoxin [PMID 21311904]; doxorubicin [PMID 15861398]; ivermectin [PMID 20595473]; lead(0) [PMID 25728017]; paliperidone palmitate [PMID 17541883]; phenytoin [PMID 8001500, 10580886]; quercetin [PMID 15112361]; risperidone [PMID 17541883, 18708991, 20563569, 21449914, 22623266]; superoxide [PMID 20372086].
ABCB1 has its expression controlled by AGT; AKT1; ALB [PMID 35753429]; APEX1; ATP2A1 [PMID 25576094]; CAT [PMID 22914566]; CBL; CD40LG; CERS2; CERS6; CXCL8; EGF [PMID 24758408]; EP300 [PMID 19047049]; ESR1 [PMID 16925584]; HIF1A [PMID 12067980, 29341321]; HIPK2 [PMID 19128456]; IL10; IL2; IL6 [PMID 29341321]; MAP3K1; MME; MYC [PMID 25461681]; NCK1 [PMID 30381256]; NFKB1 [PMID 11960367]; NR1I2 [PMID 20041327, 21459122, 23707768, 25472953, 26775663, 27918128 and 1 more].
ABCB1 has its expression controlled by PPARA [PMID 19710929]; PRKAA1 [PMID 21054339]; PVT1 [PMID 35213076]; RAB6C; RAC1; RELA [PMID 11960367]; S1PR1 [PMID 19349368]; SLIT2; SP1 [PMID 12067980]; SULT2A1 [PMID 19746521, 20041327, 20624464, 25542144]; TGFB1; TNF; TNFSF10; TP53 [PMID 22445862]; VDR [PMID 19460946, 26366751].
ABCB1 has its state changed by MUC1 [PMID 29625142, 30041514]; SLC31A1 [PMID 20856196, 25594011].
ABCB1 is affected by (+)-(S)-ar-turmerone [PMID 22181075]; (+)-Tetrandrine [PMID 19840446]; (+)-artemisinin [PMID 15761118]; (+)-sesamin; (+)-taxifolin [PMID 34217736]; (-)-antofine [PMID 22120505]; (-)-demecolcine [PMID 12711602]; (-)-epigallocatechin 3-gallate [PMID 18851785, 20149610]; (-)-gambogic acid [PMID 19433130, 25824409]; (-)-matairesinol; (E,E)-germacrone [PMID 29655913]; (S)-colchicine [PMID 12711602, 15342794, 24759273]; (S)-glaucine [PMID 23273999]; (S)-naringenin [PMID 19148864, 22692793, 34217736]; 1,1,1-Trichloro-2-(o-chlorophenyl)-2-(p-chlorophenyl)ethane [PMID 23169446, 24464585]; 17alpha-ethynylestradiol [PMID 15290871, 24685904]; 17beta-estradiol [PMID 15290871, 19580841, 19813763, 20106945, 24758408, 27569056]; 18alpha-glycyrrhetinic acid [PMID 16904803, 18204840, 24380838]; 1H-indole [PMID 33002526]; 2,3,7,8-tetrachlorodibenzodioxine [PMID 16051281, 16837569, 20106945, 21632981, 21807014, 26238291]; 2,8-bis-Trifluoromethyl-4-quinoline carboxylic acid [PMID 25313206]; 2-(4-iodo-2,5-dimethoxyphenyl)-1-methylethylamine [PMID 23273999]; 2-acetamidofluorene [PMID 11960367, 12387747, 17303067, 17669244]; 2-deoxy-D-glucose [PMID 16221533]; 2-methyl-1H-indole [PMID 32092453].
ABCB1 is affected by 2-trans,6-trans,10-trans-geranylgeranyl diphosphate [PMID 18625914]; 27-Hydroxycholesterol [PMID 33880675]; 3',4',7-trihydroxyisoflavone [PMID 22914566]; 3,3',5,5'-tetrabromobisphenol A [PMID 24014645]; 3,3'-diindolylmethane [PMID 25542144]; 3,4-Dihydro-8-hydroxy-3-(3-hydroxy-4-methoxyphenyl)-1H-2-benzopyran-1-one; 3,4-Methylenedioxyamphetamine [PMID 23273999]; 3,4-methylenedioxymethamphetamine [PMID 14690877]; 3-(4,5-dimethylthiazol-2-yl)-2,5-diphenyltetrazolium bromide [PMID 15451006]; 4'-epidoxorubicin [PMID 22914566, 23867903, 26335193]; 4,4'-sulfonyldiphenol [PMID 30240697]; 4-hydroxynon-2-enal [PMID 23845594]; 5-Hydroxyflavone [PMID 34217736]; 5-Methoxyflavone [PMID 34217736]; 5-aza-2'-deoxycytidine [PMID 17283156, 18636160, 18673531, 27570640]; 5-fluorouracil [PMID 15239124, 17287894]; 5-methoxypsoralen [PMID 29079042]; 6-bromoindirubin-3'-oxime [PMID 18624906]; 6-chloro-2,3,4,9-tetrahydro-1H-carbazole-1-carboxamide [PMID 29545174]; 6alpha-methylprednisolone [PMID 22079615, 22464980]; ATP [PMID 24300283]; Amorphigenin [PMID 15796199]; Arsenic Trioxide [PMID 12239215, 14642128, 15634520, 15844663, 15979894, 18566239 and 7 more]; Azidopine; Benzo[k]fluoranthene [PMID 15566942].
ABCB1 is affected by Bisphenol B [PMID 22214767]; Ca ++ [PMID 2900677, 25862123]; Ciclesonide [PMID 22464980]; Copper [PMID 2900677]; Cymarin [PMID 23104431]; D-cycloserine [PMID 34915026]; DDE [PMID 15710169]; DDT [PMID 15710169, 23169446, 24464585, 29477483]; Desmethylazelastine [PMID 11231118]; Diallyl sulfide [PMID 22397993]; Docetaxel [PMID 15239124, 19944135, 20041327, 22445862]; Doramectin [PMID 20487225]; Evodiamine [PMID 15710601]; Flupenthixol [PMID 7905786, 12711602]; GW 7647 [PMID 31628012]; Ginkgoic acid; Ginkgolide A [PMID 19034627]; Glucose [PMID 22363694]; Glyphosate [PMID 32800223]; Gold [PMID 36057382]; Isosafrole [PMID 8632764]; Itraconazole [PMID 15905803, 15964336, 15969931, 16084853]; KN-93 [PMID 19647009]; KT 5720 [PMID 15725475]; L-ascorbic acid [PMID 12239215, 22914566].
ABCB1 is affected by LCL161 [PMID 32497533]; LY294002 [PMID 12556562, 14762343, 15213310, 16211241, 21055460, 22040890 and 2 more]; MK 571 [PMID 16316932]; Manganese [PMID 2900677]; Mitotane [PMID 1675220, 9815696, 12015757, 25542188, 31312845]; Moxidectin [PMID 21458446]; N-[2-(4-bromocinnamylamino)ethyl]isoquinoline-5-sulfonamide [PMID 10998351, 12926078, 23466342]; N-acetyl-L-cysteine [PMID 12168106, 21055460, 22914566, 23867903]; N-acetylsphingosine [PMID 11573427]; N-benzyloxycarbonyl-L-leucyl-L-leucyl-L-leucinal [PMID 34915026]; N-desethylamiodarone [PMID 11231118]; N-ethylmaleimide [PMID 2900677]; NS-398 [PMID 21745461, 23466342]; NSC 23766 [PMID 19349368]; Nemadectin [PMID 20487225]; Nilvadipine [PMID 11895100]; Nisoldipine [PMID 11895100]; Nutlin-3 [PMID 35213076]; Omeprazole [PMID 30452898]; Pentoxifylline [PMID 33775688]; Proscillaridin [PMID 23104431]; Resveratrol [PMID 16162502, 18634814, 19047049, 19484992, 19828106, 23229870 and 5 more]; Rosiglitazone [PMID 31233785]; SB 203580 [PMID 10998351]; SB-202190 [PMID 34963561].
ABCB1 is affected by SDZ PSC 833 [PMID 9815696, 10898547, 10997946, 11455017, 11934808, 12387749 and 19 more]; Secomilbemycin D [PMID 21458446]; Tariquidar [PMID 15494300, 21600273, 21721528, 27287416, 29669042]; Terfenadine [PMID 7905786]; Thiorphan [PMID 3481337, 3519939, 16085334, 16405511]; Tocophersolan [PMID 25392124]; Tryptanthrine [PMID 17482571]; Tubeimoside II [PMID 33412154]; Tylophorine [PMID 19284764]; U0126 [PMID 10998351, 15526378, 16211241, 24819614]; Verapamil [PMID 2900677, 7083125, 7476894, 8917702, 10527640, 10571255 and 67 more]; Vincristine [PMID 15239124, 16038730, 19944135, 20041327]; Y-27632 [PMID 17322126]; Zinc deficiency [PMID 2900677]; abamectin [PMID 25865432]; abietic acid [PMID 16904803]; acetochlor [PMID 18433974]; acetylsalicylic acid [PMID 19840843, 21617849, 21900887]; acrylamide [PMID 32763439]; actinomycin D [PMID 1967174, 19813763]; afimoxifene [PMID 35753429]; aflatoxin B1 [PMID 27153756, 30157460]; alachlor [PMID 18433974]; alcohol [PMID 24300283]; aldosterone [PMID 12387747].
ABCB1 is affected by all-trans-retinoic acid [PMID 16223781, 16456186, 23284745]; alpha-tocotrienol [PMID 15269186]; alvespimycin [PMID 37586545]; amiodarone [PMID 11231118, 12235267]; amprenavir; anthra[1,9-cd]pyrazol-6(2H)-one [PMID 15604272, 22696236]; aristolochic acid A [PMID 30381256, 33212167]; arsenic trichloride [PMID 22696236]; arsenite(3-) [PMID 22040890]; atazanavir sulfate [PMID 33819548]; atorvastatin [PMID 15616150]; azathioprine [PMID 12697733]; azelastine [PMID 11231118]; azithromycin [PMID 21417583]; baicalein [PMID 34217736]; barnidipine [PMID 11895100]; beclomethasone [PMID 15370884, 16442095, 22464980]; benidipine [PMID 11895100]; benzene [PMID 19162166]; benzo[a]pyrene [PMID 11096091, 15566942, 16545412, 17408918, 21632981, 26238291 and 1 more]; benzo[a]pyrene diol epoxide I [PMID 19801633]; benzo[e]pyrene [PMID 17408918]; bepridil [PMID 11895100]; bergomottin [PMID 19148864]; beryllium difluoride [PMID 11027628].
ABCB1 is affected by beta-pinene [PMID 16904803]; beta-tocotrienol [PMID 15269186]; betulin [PMID 33321149]; biochanin A [PMID 34217736]; bis(2-ethylhexyl) phthalate [PMID 17003290]; bisoprolol [PMID 16671962]; bisphenol A [PMID 22214767, 22692793, 24793377, 25127357, 27038254, 27569056 and 5 more]; bortezomib [PMID 18445700, 19261616, 19457607, 25576094, 30482226, 33775688 and 1 more]; bosentan [PMID 28369585]; budesonide [PMID 22464980]; bufalin [PMID 23104431]; butanal [PMID 26079696]; butyric acid [PMID 15711177]; cadmium atom [PMID 2900677]; cadmium dichloride [PMID 1967174, 18804290, 23741332, 25956639]; calcein am [PMID 12711602]; calcitriol [PMID 12387747, 19460946, 26366751, 27107558, 31628941]; camptothecin [PMID 10692111, 29356861]; candoxatrilat [PMID 16085334, 18084312]; capsaicin [PMID 16674925]; carbamazepine [PMID 15371980, 15569486, 16842400, 18408562, 18473823]; carboplatin [PMID 27692344]; cardenolides [PMID 23104431]; carmustine [PMID 15239124]; carvedilol [PMID 10571255, 11895100, 12708479, 16671962].
ABCB1 is affected by celecoxib [PMID 17285134, 19562670, 21745461]; central nervous system drug [PMID 23273999]; cepharanthine [PMID 15958061]; chenodeoxycholic acid [PMID 33819548]; chlorambucil [PMID 15239124]; chlordecone [PMID 24464585]; chloroform [PMID 15120965, 17522070]; chloroquine [PMID 25987058, 27692344, 30482226]; chlorpromazine [PMID 15924885, 16810505]; chlorpyrifos [PMID 8917702, 28549829, 32800223, 36893891]; chlorpyrifos-methyl [PMID 21783720]; chromium molecular entity [PMID 19406221]; chromones [PMID 16789737]; chrysene [PMID 15566942]; chrysin [PMID 15796199, 20457140, 27996361]; chrysin 5,7-dimethyl ether [PMID 34217736]; cilastatin [PMID 28549670]; cinchonine [PMID 20196146]; cisplatin [PMID 15239124, 15650019, 15990222, 20856196, 25987058, 27840903 and 3 more]; citronellal [PMID 15890377, 16904803]; citronellol [PMID 15890377, 16904803]; clopidogrel [PMID 17112805]; clotrimazole [PMID 8632764, 8917702, 12235267]; clozapine [PMID 16810505]; cobalt atom [PMID 2900677].
ABCB1 is affected by cobalt dichloride [PMID 19128456]; colforsin daropate hydrochloride [PMID 12926078, 23164983]; copper(I) chloride [PMID 16789737]; crizotinib [PMID 22233293, 28369651]; crocidolite asbestos [PMID 17322126, 18385176]; cucurbitacin I [PMID 16904803]; curcumin [PMID 16023083, 17121181, 18385293, 18414057, 18439772, 26689174 and 1 more]; cyanocob(III)alamin [PMID 17982279]; cyazofamid [PMID 32003934]; cycloheximide [PMID 7476894]; cyclophosphamide [PMID 20041327]; cyclosporin A [PMID 7905786, 10617675, 12235267, 12387747, 12526924, 12711602 and 18 more]; cylindrospermopsin [PMID 27494769]; cytarabine [PMID 11573427]; daidzein [PMID 34217736]; daunorubicin [PMID 20957165, 22114476, 34963561]; delta-tocotrienol [PMID 15269186]; deltamethrin [PMID 32800223]; deoxycholic acid [PMID 27871908, 33819548]; deoxynivalenol [PMID 29174985]; dexamethasone [PMID 12387747, 16303967]; diallyl disulfide [PMID 22397993]; diallyl trisulfide [PMID 22397993, 24788927]; diazinon [PMID 16221533, 21127835, 21783720]; dibenzo[a,l]pyrene [PMID 15566942].
ABCB1 is affected by dicrotophos [PMID 28302478]; dieldrin [PMID 24464585]; diethylstilbestrol [PMID 16925584]; digitoxin [PMID 23104431]; digoxin [PMID 19647009, 23104431]; dihydromyricetin [PMID 34217736]; diltiazem [PMID 11895100]; dimethyl sulfoxide [PMID 12843640]; dioscin [PMID 24680847]; diosgenin [PMID 16331273]; dioxygen [PMID 15604272, 19695866]; disodium selenite [PMID 12896980]; disulfiram [PMID 10841824, 14978246, 16028354]; dorsomorphin [PMID 23466342]; doxazosin [PMID 11895100]; doxorubicin [PMID 12187937, 15501994, 15736412, 15826724, 16544145, 16579640 and 19 more]; doxycycline [PMID 11147995]; efonidipine hydrochloride [PMID 11895100]; emamectin [PMID 25865432]; emodin [PMID 24380838]; enasidenib [PMID 35972551]; endosulfan [PMID 8917702, 21783720, 23169446]; eriodictyol [PMID 20438634]; erythromycin A [PMID 12235267, 25268938]; erythrosin B [PMID 20041016].
ABCB1 is affected by estriol [PMID 15290871]; estrone [PMID 15290871, 16925584]; ethanol [PMID 35478211, 35608386]; etoposide [PMID 15239124, 27570640, 27840903]; farnesyl pyrophosphate [PMID 18625914]; fenofibrate [PMID 16316932]; fenoxycarb [PMID 21783720]; fenvalerate [PMID 21783720]; flavone [PMID 34217736]; flavonol [PMID 26238175]; flutamide [PMID 20041327]; fluticasone [PMID 22464980]; formaldehyde [PMID 27905399]; formononetin [PMID 15796199, 23867903, 34217736]; fulvestrant [PMID 24685904]; fumitremorgin C [PMID 18829547]; fumonisin B1 [PMID 34915026]; fusidic acid [PMID 26888941]; gabapentin [PMID 18408562]; galangin [PMID 26238175, 34217736]; gallic acid [PMID 20513373, 22387266]; gamma-terpinene [PMID 16904803]; geldanamycin [PMID 37586545]; gemcitabine [PMID 35063459]; geneticin [PMID 20018165].
ABCB1 is affected by genistein [PMID 18634814, 24685904, 34217736]; gingerol [PMID 18385293]; ginkgolide B [PMID 19034627, 26775663]; ginsenoside F2 [PMID 24380838]; glabridin; glutathione [PMID 33766574, 35478211]; glycitein [PMID 34217736]; glycochenodeoxycholic acid [PMID 33819548]; glycocholic acid [PMID 33819548]; glycodeoxycholic acid [PMID 33819548]; guanosine 5'-[gamma-thio]triphosphate; haloperidol [PMID 15946544, 16810505]; heptachlor [PMID 24464585]; hexachlorocyclohexane [PMID 24464585]; hydramethylnon [PMID 8917702]; hydrogen peroxide [PMID 26519223, 35478211]; hyperforin [PMID 15266218, 16005588, 24259679]; hypericin [PMID 15266218, 16005588]; ifosfamide [PMID 20041327]; imatinib methanesulfonate [PMID 15970668, 34963561]; indole-3-acetamide [PMID 33002526]; indole-3-methanol [PMID 16082211]; insecticide [PMID 23169446]; iron(III) nitrilotriacetate [PMID 18385176]; isoliquiritigenin.
ABCB1 is affected by isorhamnetin [PMID 26238175, 34217736]; isotretinoin [PMID 18769122]; isovitexin [PMID 34217736]; ivermectin [PMID 8917702, 24316435, 25865432]; kaempferide [PMID 34217736]; kaempferol [PMID 15266218, 20438634, 34217736, 35063459]; kenpaullone [PMID 18624906]; ketoconazole [PMID 10350002, 12235267, 14662772, 15969931, 16819505, 17365992 and 11 more]; lamotrigine [PMID 18408562]; lapatinib [PMID 15665275, 18829547]; leukotriene B4 [PMID 23747687]; levetiracetam [PMID 18408562]; levonorgestrel [PMID 15290871]; lificiguat [PMID 19647009]; lipopolysaccharide [PMID 17448908, 18625914, 21417583, 21511011, 26667767]; lithium chloride [PMID 18624906]; lithocholic acid [PMID 19460946]; lomustine [PMID 15239124]; loperamide [PMID 34719826]; lovastatin [PMID 15616150, 19360310]; luteolin [PMID 34217736]; macitentan [PMID 28369585]; magnesium atom [PMID 2900677]; mangiferin [PMID 20513373]; manidipine [PMID 11895100].
ABCB1 is affected by mebendazole [PMID 28606429]; melittin [PMID 18506888]; meloxicam [PMID 15501994]; metazachlor [PMID 18433974]; metformin [PMID 21054339]; methadone [PMID 19840843]; methohexital [PMID 15263067]; methotrexate [PMID 15239124, 17982279, 24736981]; methoxsalen [PMID 29079042]; methoxyfenozide [PMID 26995013]; metiram [PMID 32800223]; metolachlor [PMID 18433974]; mevalonic acid [PMID 17322126]; miconazole [PMID 12235267]; midazolam [PMID 8632764]; midostaurin [PMID 11836167]; miltefosine; mitomycin C [PMID 17934748]; mitoxantrone [PMID 15239124]; mometasone furoate [PMID 16442095]; morin [PMID 34217736]; myo-inositol hexakisphosphate [PMID 15868430]; myricetin [PMID 34217736]; naphthalene [PMID 19135510]; naproxen [PMID 18581209].
ABCB1 is affected by naringin [PMID 34217736]; nicardipine [PMID 11895100]; nickel atom [PMID 2900677, 25583101]; niclosamide [PMID 20215516]; nifedipine [PMID 8632764]; nimesulide [PMID 21745461]; nobiletin [PMID 18955043, 30790579]; norathyriol [PMID 20513373]; norethisterone [PMID 15290871]; notoginsenoside R1 [PMID 25472953]; okadaic acid [PMID 31926150]; olanzapine [PMID 16810505]; oltipraz [PMID 16837569]; omapatrilat [PMID 18084312]; ophiobolin A [PMID 16904803]; ouabain [PMID 19647009]; paclitaxel [PMID 14512701, 15650019, 15990222, 16211241, 16819505, 17284363 and 6 more]; paliperidone palmitate [PMID 16810505, 16936711]; panobinostat [PMID 18445700]; paracetamol [PMID 15276087, 16930294, 17522070, 17526808, 17627974, 26690555]; parathion [PMID 8917702]; pentobarbital [PMID 15263067]; perfluorooctane-1-sulfonic acid [PMID 24014645]; perfluorooctanoic acid [PMID 24014645, 32790152]; perifosine [PMID 15781658].
ABCB1 is affected by phenobarbital [PMID 8632764, 15569486, 16837569, 18094037, 18408562, 18473823 and 5 more]; phenytoin [PMID 18408562]; phloxine B [PMID 20041016]; phorbol 13-acetate 12-myristate; phosalone [PMID 21783720]; pimecrolimus [PMID 29356861]; pinostrobin [PMID 37259354]; pioglitazone [PMID 31233785]; piperine [PMID 23707768, 37244399]; pirinixic acid [PMID 19710929]; platycodin D [PMID 18093727]; plitidepsin [PMID 18089842]; poly(ethene-1,2-diyl) macromolecule [PMID 18425719]; polyene [PMID 18425719]; progesterone [PMID 15290871, 19813763]; propiconazole [PMID 19409404, 21783720, 25268938]; propranolol [PMID 15276086, 16671962, 22559005]; prostaglandin E2 [PMID 23747687]; psorospermin [PMID 7083125]; puerarin [PMID 34217736]; quercetin [PMID 15266218, 16059641, 18283591, 18455702, 18624906, 20335952 and 8 more]; quercitrin [PMID 34217736]; quetiapine fumarate [PMID 16810505]; quinidine [PMID 20196146]; raloxifene hydrochloride [PMID 17096884].
ABCB1 is affected by razoxane [PMID 18385176]; rescinnamine [PMID 7476894]; reserpine [PMID 7476894, 8632764, 10617675, 12235267, 19528478]; ribonucleotide; rifabutin [PMID 37285043]; rifampicin [PMID 8632764, 11744607, 14722322, 15276086, 15290871, 15710169 and 37 more]; rifaximin [PMID 21141967]; risperidone [PMID 16810505, 16936711]; romidepsin [PMID 15634944, 15833893, 16223781]; rose bengal [PMID 20041016]; rotenone [PMID 15796199]; rubimaillin [PMID 23466342]; rutin [PMID 34217736]; saponin [PMID 16113053]; sarin [PMID 19522546]; schaftoside [PMID 34217736]; sciadopitysin [PMID 30790579]; secobarbital [PMID 15263067]; sertraline [PMID 23273999]; sesquiterpene [PMID 15466210]; silibinin [PMID 34217736]; simvastatin [PMID 15616150, 17169357, 17513949, 18625914, 19360310, 21059805]; sinensetin [PMID 30790579]; sodium arsenite [PMID 1967174, 11408547, 11455017, 15694464, 16121039, 19349368 and 2 more]; sodium azide [PMID 12526924, 16221533].
ABCB1 is affected by spinosad [PMID 21321059]; spironolactone [PMID 21459122]; stavudine [PMID 18310046]; succimer [PMID 26378955]; sulconazole [PMID 31312845]; sulforaphane [PMID 26775663]; tacrolimus hydrate [PMID 1381629, 20080907]; tamarixetin [PMID 26238175]; tamoxifen [PMID 15290871, 16925584, 20041327, 20372086]; tangeretin [PMID 30790579, 34217736]; tartrazine [PMID 33819548]; taxane [PMID 15771464]; tebufenozide [PMID 26995013]; tectochrysin [PMID 37259354]; terameprocol [PMID 16544145]; terpinolene [PMID 16904803]; tetrachloromethane [PMID 15120965, 17522070]; thalidomide [PMID 15067094, 15920492, 19840843]; thapsigargin [PMID 34915026]; thiamylal [PMID 15263067]; titanium dioxide [PMID 33766574]; tolbutamide [PMID 32305507]; topotecan [PMID 20457140]; triadimefon [PMID 19409404]; trichostatin A [PMID 15781658, 18673531, 24935251, 27570640].
ABCB1 is affected by triclosan [PMID 29849464]; trifluoperazine [PMID 2900677]; troleandomycin [PMID 12235267]; tunicamycin [PMID 29453283, 34915026]; urethane [PMID 28818685]; ursodeoxycholic acid [PMID 16678547]; ursolic acid [PMID 33009882]; valproic acid [PMID 18408562, 19949822, 23179753, 24935251, 25192806, 25979313 and 3 more]; vancomycin [PMID 28549670]; venetoclax [PMID 34963561]; venlafaxine hydrochloride [PMID 17191263]; vincaleukoblastine [PMID 12711602, 20041327]; vorinostat [PMID 15781658, 18769122]; withaferin A [PMID 20438634]; wortmannin [PMID 12556562, 19801633, 21617849]; xanthenes [PMID 18686201, 20041016]; yohimbine [PMID 7476894]; zidovudine [PMID 9148857, 15456083, 18310046, 24292225]; zinc dichloride [PMID 19714248].
ABCB1 is in a complex with APEX1; EP300; NR1I2; YBX1.